L-threonyl-[protein] (cpd42086) in ModelSEED biochemistry

Formed in:
- H2O + O-phospho-L-threonyl-[protein] <=> Phosphate + L-threonyl-[protein] (rxn52382)
- H2O + 3-O-(N-acetyl-beta-D-glucosaminyl)-L-threonyl-[protein] <=> N-Acetyl-D-glucosamine + L-threonyl-[protein] (rxn52710)
- H2O + O(3)-[beta-D-galactosyl-(1->3)-N-acetyl-alpha-D-galactosaminyl]-L-threonyl-[protein] <=> beta-D-Galactopyranosyl-(1->3)-N-acetyl-D-galactosamine + L-threonyl-[protein] (rxn53718)
- H2O + 3-O-(5'-adenylyl)-L-threonyl-[protein] <=> AMP + H+ + L-threonyl-[protein] (rxn53992)
Consumed in:
- FAD + L-threonyl-[protein] <=> AMP + H+ + FMN-L-threonyl-[protein] (rxn50553)
- ATP + L-threonyl-[protein] <=> ADP + H+ + O-phospho-L-threonyl-[protein] (rxn52320)
- UDP-N-acetylglucosamine + L-threonyl-[protein] <=> UDP + H+ + 3-O-(N-acetyl-beta-D-glucosaminyl)-L-threonyl-[protein] (rxn52714)
- UDP-GalNAc + L-threonyl-[protein] <=> UDP + H+ + 3-O-[N-acetyl-alpha-D-galactosaminyl]-L-threonyl-[protein] (rxn53309)
- Dolichyl beta-D-mannosyl phosphate + L-threonyl-[protein] <=> H+ + Dolichyl phosphate + 3-O-(alpha-D-Mannosyl)-L-threonyl-[protein] (rxn53491)
- ATP + L-threonyl-[protein] <=> PPi + 3-O-(5'-adenylyl)-L-threonyl-[protein] (rxn53677)
- Octanoyl-CoA + L-threonyl-[protein] <=> CoA + O-octanoyl-L-threonyl-[protein] (rxn54768)
- UTP + L-threonyl-[protein] <=> PPi + uridylyl-L-threonyl-[protein] (rxn55725)
- UDP-glucose + L-threonyl-[protein] <=> UDP + H+ + 3-O-(alpha-D-glucosyl)-L-threonyl-[protein] (rxn55735)
- UDP-N-acetylglucosamine + L-threonyl-[protein] <=> UDP + H+ + 3-O-(N-acetyl-alpha-D-glucosaminyl)-L-threonyl-[protein] (rxn55736)
- Acetyl-CoA + L-threonyl-[protein] <=> CoA + O-acetyl-L-threonyl-[protein] (rxn55843)
- GDP-beta-L-fucose + L-threonyl-[protein] <=> GDP + H+ + 3-O-(alpha-L-fucosyl)-L-threonyl-[protein] (rxn56932)